fibroblast growth factor 14
KEGG ortholog K23920
Symbol: FGF14, FHF4

Pathways:
Spinocerebellar ataxia (map05017)

Diseases:
Spinocerebellar ataxia (SCA) (H00063)

Functional classification:
KEGG Orthology (KO) > Brite Hierarchies > Protein families: signaling and cellular processes > Cytokines and neuropeptides
KEGG Orthology (KO) > Brite Hierarchies > Protein families: signaling and cellular processes > Glycosaminoglycan binding proteins
Cytokines and neuropeptides > Cytokines > Growth factors (RTK binding)
Glycosaminoglycan binding proteins > Heparan sulfate / Heparin > Growth factors/receptors

Genes in model organisms:
Homo sapiens (human): FGF14
Mus musculus (house mouse): Fgf14
Rattus norvegicus (rat): Fgf14
Danio rerio (zebrafish): fgf14

References:
Smallwood PM et al. Fibroblast growth factor (FGF) homologous factors: new members of the FGF family implicated in nervous system development. Proc Natl Acad Sci U S A 93:9850-7 (1996) PMID:8790420
